A lipid-related gene of Mus musculus (LIPID MAPS Proteome Database).

Function: Carries out a dual function: signal transduction and activation of transcription. Mediates cellular responses to the cytokine KITLG/SCF and other growth factors. Binds to the GAS element and activates PRL-induced transcription. {ECO:0000269 PubMed:11773439}.
Ptm: Tyrosine phosphorylated. Tyrosine phosphorylated in response to signaling via activated KIT, resulting in translocation to the nucleus. Tyrosine phosphorylated in response to signaling via activated FLT3; wild-type FLT3 results in much weaker phosphorylation than constitutively activated mutant FLT3. Alternatively, can be phosphorylated by JAK2 (By similarity). Phosphoryation at Tyr-699 by PTK6 or HCK leads to an increase of its transcriptional activity (By similarity). Dephosphorylation on tyrosine residues by PTPN2 negatively regulates prolactin signaling pathway. {ECO:0000250, ECO:0000269 PubMed:11090077, ECO:0000269 PubMed:11773439, ECO:0000269 PubMed:21135090, ECO:0000269 PubMed:21262971}.
Similarity: Belongs to the transcription factor STAT family. {ECO:0000305}.
Similarity: Contains 1 SH2 domain. {ECO:0000255 PROSITE- ProRule:PRU00191}.
Subcellular Location: Cytoplasm. Nucleus. Note=Translocated into the nucleus in response to phosphorylation.
Subunit: Forms a homodimer or a heterodimer with a related family member. Interacts with SOCS7 (By similarity). Binds NR3C1 and NCOA1. Interacts (via SH2 domain) with INSR. {ECO:0000250, ECO:0000269 PubMed:9428692, ECO:0000269 PubMed:9528750}.
Tissue Specificity: In the virgin, found in most tissues. Particularly abundant in muscle tissue of virgin and lactating females, and of males.
KEGG pathways: Hepatitis B; HTLV-I infection; Prolactin signaling pathway; Viral carcinogenesis
GO function: calcium ion binding (IEA); chromatin binding (ISS); DNA binding (IDA); double-stranded DNA binding (IEA); protein dimerization activity (IDA); protein phosphatase binding (IPI); RNA polymerase II core promoter sequence-specific DNA binding (IDA); sequence-specific DNA binding transcription factor activity (IEA); signal transducer activity (IGI)
GO process: 2-oxoglutarate metabolic process (IMP); acute-phase response (IEA); allantoin metabolic process (IMP); cellular response to epidermal growth factor stimulus (ISS); cellular response to growth factor stimulus (IDA); citrate metabolic process (IMP); creatine metabolic process (IMP); creatinine metabolic process (IMP); cytokine-mediated signaling pathway (IDA); development of secondary female sexual characteristics (IMP); development of secondary male sexual characteristics (IMP); fatty acid metabolic process (IMP); female pregnancy (IMP); isoleucine metabolic process (IMP); JAK-STAT cascade (IDA); JAK-STAT cascade involved in growth hormone signaling pathway (IDA); lactation (IMP); lipid storage (IGI); liver development (IEA); luteinization (IGI); natural killer cell differentiation (IGI); negative regulation of apoptotic process (IGI); negative regulation of erythrocyte differentiation (IGI); oxaloacetate metabolic process (IMP); Peyer's patch development (IGI); positive regulation of activated T cell proliferation (IMP); positive regulation of B cell differentiation (IGI); positive regulation of cell proliferation (IGI); positive regulation of cellular component movement (IEA); positive regulation of gamma-delta T cell differentiation (IGI); positive regulation of inflammatory response (IGI); positive regulation of interleukin-2 biosynthetic process (IGI); positive regulation of lymphocyte differentiation (IGI); positive regulation of mitotic cell cycle (IGI); positive regulation of multicellular organism growth (IMP); positive regulation of natural killer cell differentiation (IMP); positive regulation of natural killer cell mediated cytotoxicity (IMP); positive regulation of natural killer cell proliferation (IMP); positive regulation of smooth muscle cell proliferation (IEA); positive regulation of transcription from RNA polymerase II promoter (IDA); progesterone metabolic process (IGI); prolactin signaling pathway (IDA); regulation of cell adhesion (IMP); regulation of epithelial cell differentiation (IMP); regulation of multicellular organism growth (IDA); regulation of steroid metabolic process (IGI); regulation of transcription from RNA polymerase II promoter (IGI); response to estradiol (IEA); response to ethanol (IEA); response to hypoxia (IEA); response to interleukin-15 (IMP); response to interleukin-2 (IMP); response to interleukin-4 (IMP); response to lipopolysaccharide (IEA); sex differentiation (IMP); succinate metabolic process (IMP); taurine metabolic process (IMP); T cell differentiation in thymus (IGI); T cell homeostasis (IGI); transcription from RNA polymerase II promoter (IEA); valine metabolic process (IMP)
GO component: cytoplasm (IDA); cytosol (TAS); nucleoplasm (TAS); nucleus (IDA)
Domains: EF-hand domain pair; SH2 domain; STAT transcription factor, DNA-binding; STAT transcription factor, DNA-binding, subdomain; STAT transcription factor, all-alpha; STAT transcription factor, coiled coil; STAT transcription factor, protein interaction; Transcription factor STAT; p53-like transcription factor, DNA-binding

This is Stat5b, signal transducer and activator of transcription 5B (Mus musculus).